Curated chemical-gene interactions, Comparative Toxicogenomics Database
Organism: Homo sapiens

The compound results in increased expression of mRNA:
- AMOT, ANKRD1, ARG1, ARHGDIA, BPIFB2, CA9, CALR, CCN1, CHST15, CKB, CLIC3, CP, DKK1, DUSP1, DUSP7, EDN1, FILIP1L, FXYD1, HOXD1, IGFBP3, JUND, LCN15, LOX, MAZ, MTSS2, NHERF2, PA2G4, PDP2, PFKFB3, PGC, PKM, PLPPR1, PTMS, RGCC, SAMD1, SLC2A3, SLC6A14, SLC6A8, TAGLN, TPM4, TTYH3, TUBB1 (PMID 21632981)
- CES1, GCLM, NQO1, PIR, TRIM16 (PMID 22609641)
- CD40, CXCL8, HMOX1 (PMID 25091725)

The compound results in decreased expression of mRNA:
- ABCC3, AKR1B10, AKR1C2, AQP3, ARRDC3, ARRDC4, ASNS, CCPG1, CLGN, CREB3L3, CSTA, CYP1A1, CYP24A1, ESM1, GCLC, GCLM, GPAT3, IFRD1, JDP2, LAIR2, MIR22HG, PABPC1L, PTGR1, SGK2, SLC22A15, SLC7A11, SMIM14, SRXN1, TIMP1, TUBE1, VLDLR (PMID 21632981)

The compound results in decreased activity of protein:
- PON1 (PMID 16880604)

The compound results in increased expression of protein:
- SLC1A2 (PMID 17138558)

Interactions in context:
- ABCC4 protein results in increased transport of the compound (PMID 17939016)

Effects on cell and tissue processes:
- the compound affects cell growth, in Monocytes, Cell Line (PMID 25091725)

Compound: Ampicillin (MeSH D000667)
